Reaction: 4-(Methylnitrosamino)-1-(1-oxido-3-pyridinyl)-1-butanone = 4-(N-nitrosomethylamino)-1-(3-pyridyl)butan-1-one
Not balanced or not checked.

The same reaction in each source database:
- KEGG: 4-(N-Nitrosomethylamino)-1-(3-pyridyl)-1-butanone <=> 4-(Methylnitrosamino)-1-(1-oxido-3-pyridinyl)-1-butanone
- ModelSEED: NNK (carcinogen) = 4-(Methylnitrosamino)-1-(1-oxido-3-pyridinyl)-1-butanone

Names: R09429

Source identifiers: KEGG R09429, ModelSEED rxn16266
MetaNetX MNXR112853
